Left side:
- 1-hexadecanoylglycerone 3-phosphate [1-palmitoylglycerone 3-phosphate(2−)]: CHEBI:58303; formula C19H35O7P, charge -2; SMILES CCCCCCCCCCCCCCCC(=O)OCC(=O)COP(=O)([O-])[O-]
- a long-chain fatty acid [long-chain fatty acid anion]: CHEBI:57560; formula CO2R, charge -1; SMILES *C(=O)[O-]
Right side:
- a 1-acylglycerone 3-phosphate [1-acylglycerone 3-phosphate(2−)]: CHEBI:57534; formula C4H4O7PR, charge -2; SMILES *C(=O)OCC(=O)COP(=O)([O-])[O-]
- hexadecanoate: CHEBI:7896; formula C16H31O2, charge -1; SMILES CCCCCCCCCCCCCCCC(=O)[O-]
Reaction SMILES (left to right): CCCCCCCCCCCCCCCC(=O)OCC(=O)COP(=O)([O-])[O-].*C(=O)[O-]>>*C(=O)OCC(=O)COP(=O)([O-])[O-].CCCCCCCCCCCCCCCC(=O)[O-]
Status: approved, chemically balanced.

Enzymes curated in Swiss-Prot (4 proteins, 4 organisms):
- Mus musculus (Mouse): Agps, Alkyldihydroxyacetonephosphate synthase, peroxisomal (Q8C0I1; physiological direction left-to-right; experimental; PMID:6833249)
- Cavia porcellus (Guinea pig): AGPS, Alkyldihydroxyacetonephosphate synthase, peroxisomal (P97275; physiological direction left-to-right; by similarity)
- Homo sapiens (Human): AGPS, Alkyldihydroxyacetonephosphate synthase, peroxisomal (O00116; physiological direction left-to-right; by similarity)
- Rattus norvegicus (Rat): Agps, Alkyldihydroxyacetonephosphate synthase, peroxisomal (Q9EQR2; physiological direction left-to-right; by similarity)

Literature: PMID:6833249, PMID:9989261

These participants make up RHEA:40727: 1-hexadecanoylglycerone 3-phosphate + a long-chain fatty acid = a 1-acylglycerone 3-phosphate + hexadecanoate
General form of 1 reaction(s):
- 1-hexadecanoylglycerone 3-phosphate + (5Z,8Z,11Z,14Z)-eicosatetraenoate = 1-(5Z,8Z,11Z,14Z-eicosatetraenoyl)-glycerone 3-phosphate + hexadecanoate (RHEA:40759)
